trans-Aconitate
KEGG compound C02341
Also called: trans-Aconitic acid

## Properties
Formula: C6H6O6
Exact mass: 174.0164
Mol weight: 174.11

## Reactions
trans-Aconitate <=> cis-Aconitate (R02244, EC 5.3.3.7)
S-Adenosyl-L-methionine + trans-Aconitate <=> S-Adenosyl-L-homocysteine + (E)-3-(Methoxycarbonyl)pent-2-enedioate (R05763, EC 2.1.1.144)
S-Adenosyl-L-methionine + trans-Aconitate <=> S-Adenosyl-L-homocysteine + (E)-2-(Methoxycarbonylmethyl)butenedioate (R05764, EC 2.1.1.145)
trans-Aconitate <=> Itaconate + CO2 (R11749, EC 4.1.1.113)

## Pathways
C5-Branched dibasic acid metabolism (map00660)
Metabolic pathways (map01100)

## Classification
Compounds with biological roles > Organic acids > Carboxylic acids > Tricarboxylic acids

## Cross-references
CAS: 4023-65-8
PubChem: 5390
ChEBI: 15708 32806
PDB-CCD: TRA[PDBj]
J-GLOBAL: J79.903C
